Organism: Homo sapiens

Regulation collected from pathway and interaction resources:
AR (Androgen receptor) regulates transcription of [this gene product] [HTRIdb; PMID 20610535]
KLF4 (Krueppel-like factor 4) induces transcription of [this gene product] [ExTRI, NTNU.Curated; PMID 19168440]
Binding partners, no direction known: COL8A2 [HINT, HPRD, SPIKE; PMID 12782141, 2029894, 9705353, 16713569]; CREB5 [HuRI, IntAct; PMID 25416956, 32296183]; EFEMP2 [HPRD, SPIKE; PMID 16189514, 16713569]; INCA1 [HuRI, IntAct; PMID 25416956, 31515488, 32296183]; KLHL12 [HPRD, SPIKE; PMID 16189514, 16713569]; KRTAP10-8 [HuRI, IntAct; PMID 25416956, 32296183]; KRTAP4-12 [HPRD, SPIKE; PMID 16189514, 16713569]; UBQLN4 [HPRD, SPIKE; PMID 16713569]; VAC14 [HuRI, IntAct; PMID 25416956, 29892012, 32296183]

Intercellular roles and location: ecm, extracellular, intracellular, secreted

Target: COL8A1
Identifier: P27658
Protein name: Collagen alpha-1(VIII) chain